Organism: Anaplasma marginale (strain Florida)

Sub-pathway: heme A from heme O
Step 1 of 1: Heme A synthase, gene ctaA (AMF_103), UniProt B9KHM9, EC 1.17.99.9
  Fe(II)-heme o + 2 A + H2O => Fe(II)-heme a + 2 AH2 [RHEA:63388]
  Cofactors: heme b
  Location: Cell membrane; Multi-pass membrane protein
  Evidence for the pathway: by sequence model

Pathway: heme A biosynthesis (porphyrin-containing compound metabolism) in Anaplasma marginale (strain Florida).
